Data on one enzyme class from the literature (BRENDA)
Reaction: L-ribose = L-ribulose

Helanto, M.; Kiviharju, K.; Granstroem, T.; Leisola, M.; Nyyssoelae, A. Biotechnological production of L-ribose from L-arabinose (2009), Appl. Microbiol. Biotechnol., 83, 77-83.
Organisms: Acinetobacter sp., Acinetobacter sp. DL-28
Substrates and products: L-ribulose <=> L-ribose [Acinetobacter sp., Acinetobacter sp. DL-28]
Specific activity: 0.103 µmol/min/mg (activity determined from the cell extracts of Escherichia coli UP1110 3 h after the onset of IPTG induction) [Acinetobacter sp.]; 0.183 µmol/min/mg (activity determined from the cell extracts of Lactobacillus plantarum BPT232 1h after the induction with the peptide SPPIP) [Acinetobacter sp.]
pH optimum: 8 (process of L-ribose production) [Acinetobacter sp.]; 9 (activity assay) [Acinetobacter sp.]
Temperature optimum: 30 °C (activity assay) [Acinetobacter sp.]; 39 °C (process of L-ribose production) [Acinetobacter sp.]
Cloning: into the pTrcHis 2B expression vector for transformation of Escherichia coli cells, and into the pSIP401 expression vector for transformation of Lactobacillus plantarum cells [Acinetobacter sp.]
Application: industry (a novel way of producing L-ribose from the readily available raw material L-arabinose is described) [Acinetobacter sp.]

Yoshida, H.; Teraoka, M.; Yoshihara, A.; Izumori, K.; Kamitori, S. Overexpression, crystallization and preliminary X-ray diffraction analysis of L-ribose isomerase from Acinetobacter sp. strain DL-28 (2011), Acta Crystallogr. Sect. F, 67, 1281-1284.
Organisms: Acinetobacter sp., Acinetobacter sp. DL-28
Natural substrates and products: L-ribulose <=> L-ribose [Acinetobacter sp., Acinetobacter sp. DL-28]
Subunits: x * 28700, N-terminally His-tagged enzyme, SDS-PAGE [Acinetobacter sp.]
Molecular weight: 28700 Da (x * 28700, N-terminally His-tagged enzyme, SDS-PAGE) [Acinetobacter sp.]
Crystal structure: hanging drop vapor diffusion method, using 0.2 M NaCl, 30% (w/v) PEG 400, 0.1 M HEPES pH 7.5 or 18-23% (w/v) PEG 400, 0.1 M HEPES pH 7.5, 0.16-0.2 M NaCl with or without 10-20 mM hexamminecobalt(III) chloride [Acinetobacter sp.]
Cloning: expressed in Escherichia coli JM109 cells [Acinetobacter sp.]
Purification: HisTrap affinity column chromatography, and gel filtration [Acinetobacter sp.]

Morimoto, K.; Terami, Y.; Maeda, Y.; Yoshihara, A.; Takata, G.; Izumori, K. Cloning and characterization of the L-ribose isomerase gene from Cellulomonas parahominis MB426 (2013), J. Biosci. Bioeng., 115, 377-381.
Organisms: Cellulomonas parahominis, Cellulomonas parahominis MB426
Natural substrates and products: L-ribose <=> L-ribulose (highest activity with L-ribose) [Cellulomonas parahominis, Cellulomonas parahominis MB426]; L-ribulose <=> L-ribose [Cellulomonas parahominis]
Substrates and products: D-fructose <=> D-mannose [Cellulomonas parahominis]; D-Lyxose <=> D-Xylulose (43.4% activity compared to L-ribose) [Cellulomonas parahominis, Cellulomonas parahominis MB426]; D-Mannose <=> D-Fructose (2.07% activity compared to L-ribose) [Cellulomonas parahominis, Cellulomonas parahominis MB426]; D-tagatose <=> D-talose [Cellulomonas parahominis]; D-talose <=> D-tagatose (36.8% activity compared to L-ribose) [Cellulomonas parahominis, Cellulomonas parahominis MB426]; D-xylulose <=> D-lyxose [Cellulomonas parahominis]; L-allose <=> L-psicose (8.34% activity compared to L-ribose) [Cellulomonas parahominis, Cellulomonas parahominis MB426]; L-gulose <=> L-sorbose (2.27% activity compared to L-ribose) [Cellulomonas parahominis]; L-psicose <=> L-allose [Cellulomonas parahominis]; L-sorbose <=> L-gulose [Cellulomonas parahominis]
Metals and ions: the enzyme is not dependent for metallic ions for its activity [Cellulomonas parahominis]
Inhibitors (-): Ag+ [Cellulomonas parahominis]; Ba2+ [Cellulomonas parahominis]; Ca2+ [Cellulomonas parahominis]; Cu2+ [Cellulomonas parahominis]; Fe2+ [Cellulomonas parahominis]; Li+ [Cellulomonas parahominis]; Ni2+ [Cellulomonas parahominis]; Zn2+ [Cellulomonas parahominis]
KM: 15.4 mM for L-ribulose (in 50 mM glycine-NaOH buffer (pH 9.0), at 40°C) [Cellulomonas parahominis]; 30.4 mM for L-ribose (in 50 mM glycine-NaOH buffer (pH 9.0), at 40°C) [Cellulomonas parahominis]; 32.8 mM for D-xylulose (in 50 mM glycine-NaOH buffer (pH 9.0), at 40°C) [Cellulomonas parahominis]; 37.1 mM for D-Lyxose (in 50 mM glycine-NaOH buffer (pH 9.0), at 40°C) [Cellulomonas parahominis]; 37.6 mM for D-talose (in 50 mM glycine-NaOH buffer (pH 9.0), at 40°C) [Cellulomonas parahominis]; 39.2 mM for D-tagatose (in 50 mM glycine-NaOH buffer (pH 9.0), at 40°C) [Cellulomonas parahominis]; 40 mM for L-sorbose (in 50 mM glycine-NaOH buffer (pH 9.0), at 40°C) [Cellulomonas parahominis]; 40.1 mM for L-gulose (in 50 mM glycine-NaOH buffer (pH 9.0), at 40°C) [Cellulomonas parahominis]; 40.3 mM for L-allose (in 50 mM glycine-NaOH buffer (pH 9.0), at 40°C) [Cellulomonas parahominis]; 51 mM for D-fructose (in 50 mM glycine-NaOH buffer (pH 9.0), at 40°C) [Cellulomonas parahominis]; 51.1 mM for D-mannose (in 50 mM glycine-NaOH buffer (pH 9.0), at 40°C) [Cellulomonas parahominis]; 54.8 mM for L-psicose (in 50 mM glycine-NaOH buffer (pH 9.0), at 40°C) [Cellulomonas parahominis]
kcat: 0.38 s-1 for L-sorbose (in 50 mM glycine-NaOH buffer (pH 9.0), at 40°C) [Cellulomonas parahominis]; 2.1 s-1 for L-gulose (in 50 mM glycine-NaOH buffer (pH 9.0), at 40°C) [Cellulomonas parahominis]; 2.2 s-1 for L-psicose (in 50 mM glycine-NaOH buffer (pH 9.0), at 40°C) [Cellulomonas parahominis]; 2.5 s-1 for D-mannose (in 50 mM glycine-NaOH buffer (pH 9.0), at 40°C) [Cellulomonas parahominis]; 2.8 s-1 for L-allose (in 50 mM glycine-NaOH buffer (pH 9.0), at 40°C) [Cellulomonas parahominis]; 15.8 s-1 for D-talose (in 50 mM glycine-NaOH buffer (pH 9.0), at 40°C) [Cellulomonas parahominis]; 17.3 s-1 for D-Lyxose (in 50 mM glycine-NaOH buffer (pH 9.0), at 40°C) [Cellulomonas parahominis]; 17.5 s-1 for D-fructose (in 50 mM glycine-NaOH buffer (pH 9.0), at 40°C) [Cellulomonas parahominis]; 18.2 s-1 for D-xylulose (in 50 mM glycine-NaOH buffer (pH 9.0), at 40°C) [Cellulomonas parahominis]; 40.8 s-1 for D-tagatose (in 50 mM glycine-NaOH buffer (pH 9.0), at 40°C) [Cellulomonas parahominis]; 95.2 s-1 for L-ribose (in 50 mM glycine-NaOH buffer (pH 9.0), at 40°C) [Cellulomonas parahominis]; 108.8 s-1 for L-ribulose (in 50 mM glycine-NaOH buffer (pH 9.0), at 40°C) [Cellulomonas parahominis]
kcat/KM: 0.009 mM-1 s-1 for L-sorbose (in 50 mM glycine-NaOH buffer (pH 9.0), at 40°C) [Cellulomonas parahominis]; 0.034 mM-1 s-1 for D-fructose (in 50 mM glycine-NaOH buffer (pH 9.0), at 40°C) [Cellulomonas parahominis]; 0.04 mM-1 s-1 for L-psicose (in 50 mM glycine-NaOH buffer (pH 9.0), at 40°C) [Cellulomonas parahominis]; 0.048 mM-1 s-1 for D-mannose (in 50 mM glycine-NaOH buffer (pH 9.0), at 40°C) [Cellulomonas parahominis]; 0.054 mM-1 s-1 for L-gulose (in 50 mM glycine-NaOH buffer (pH 9.0), at 40°C) [Cellulomonas parahominis]; 0.07 mM-1 s-1 for L-allose (in 50 mM glycine-NaOH buffer (pH 9.0), at 40°C) [Cellulomonas parahominis]; 0.104 mM-1 s-1 for D-tagatose (in 50 mM glycine-NaOH buffer (pH 9.0), at 40°C) [Cellulomonas parahominis]; 0.42 mM-1 s-1 for D-talose (in 50 mM glycine-NaOH buffer (pH 9.0), at 40°C) [Cellulomonas parahominis]; 0.47 mM-1 s-1 for D-Lyxose (in 50 mM glycine-NaOH buffer (pH 9.0), at 40°C) [Cellulomonas parahominis]; 0.56 mM-1 s-1 for D-xylulose (in 50 mM glycine-NaOH buffer (pH 9.0), at 40°C) [Cellulomonas parahominis]; 3.13 mM-1 s-1 for L-ribose (in 50 mM glycine-NaOH buffer (pH 9.0), at 40°C) [Cellulomonas parahominis]; 7.05 mM-1 s-1 for L-ribulose (in 50 mM glycine-NaOH buffer (pH 9.0), at 40°C) [Cellulomonas parahominis]
Specific activity: 1.49 µmol/min/mg (crude native enzyme, in 50 mM glycine-NaOH buffer (pH 9.0), at 40°C) [Cellulomonas parahominis]; 4.9 µmol/min/mg (crude recombinant enzyme, in 50 mM glycine-NaOH buffer (pH 9.0), at 40°C) [Cellulomonas parahominis]; 39.5 µmol/min/mg (native enzyme after 27fold purification, in 50 mM glycine-NaOH buffer (pH 9.0), at 40°C) [Cellulomonas parahominis]; 214 µmol/min/mg (recombinant enzyme after 43.6fold purification, in 50 mM glycine-NaOH buffer (pH 9.0), at 40°C) [Cellulomonas parahominis]
Subunits: x * 32000, SDS-PAGE [Cellulomonas parahominis]; x * 27435, calculated from amino acid sequence [Cellulomonas parahominis]
Molecular weight: 27435 Da (x * 27435, calculated from amino acid sequence) [Cellulomonas parahominis]; 32000 Da (x * 32000, SDS-PAGE) [Cellulomonas parahominis]
pH optimum: 9 [Cellulomonas parahominis]
pH range: 6-11 (more than 60% activity between pH 6.0 and 11.0) [Cellulomonas parahominis]
Temperature optimum: 40 °C [Cellulomonas parahominis]
pH stability: 7-10 (the enzyme is stable in a pH range of pH 7.0-10.0 at 4°C for 24 h in any buffer) [Cellulomonas parahominis]
Thermal stability: 40 °C (the enzyme is stable up to 40°C for 1 h) [Cellulomonas parahominis]
Cloning: expressed in Escherichia coli JM109 cells [Cellulomonas parahominis]
Purification: ammonium sulfate precipitation, Q Sepharose column chromatography, Resource PHE column chromatographym and Resource Q column chromatography [Cellulomonas parahominis]

Enzyme: EC 5.3.1.B3: L-ribulose isomerase.
Class: Isomerases > Intramolecular oxidoreductases > Interconverting aldoses and ketoses, and related compounds
Synonyms: L-RI, L-ribose isomerase, LRI
KEGG pathways: Fructose and mannose metabolism; Pentose and glucuronate interconversions
Helanto 2009, Protein: L-RI (Q93UQ5) [Acinetobacter sp., Acinetobacter sp. DL-28]
Helanto 2009, Names used: L-ribose isomerase [Acinetobacter sp.]
Yoshida 2011, Protein: L-RI (Q93UQ5) [Acinetobacter sp., Acinetobacter sp. DL-28]
Yoshida 2011, Names used: L-RI [Acinetobacter sp.]
Morimoto 2013, Protein: L0N3Y0 [Cellulomonas parahominis, Cellulomonas parahominis MB426]
Morimoto 2013, Names used: LRI [Cellulomonas parahominis]